Regulated entity: Platelet_aggregation
Type: phenotype
Organism: Homo sapiens
Identifier: SIGNOR-PH81

Curated causal relations that act on it:
1. AIIB/b3 integrin (complex: ITGB3, ITGA2B) up-regulates Platelet_aggregation (phenotype) (indirect).
  Evidence (PMID 18278053; Mus musculus): Activated alphaIIbbeta3 integrins bind fibrinogen, vWF and fibronectin, thus allowing firm platelet adhesion and platelet aggregation.
2. CHEVI complex (complex: VPS33B, VIPAS39) up-regulates Platelet_aggregation (phenotype) (indirect).
  Evidence (PMID 27319744; Homo sapiens): VPS33B association with VIPAS39, α-tubulin, and SEC22B was identified by co-immunoprecipitation, mass spectra, and immunoblotting in human embryonic kidney 293T (HEK293T) cells. Also, pull-down experiments revealed that VIPAS39 bound to intact VPS33B; in contrast, α-tubulin and SEC22B separately interacted with the sec1-like domains of VPS33B. Vps33b deficiency in megakaryocytes disturbs the redistribution of Vipas39 and Sec22b to proplatelets, and interrupted the co-localization of Sec22b with Vwf-positive vesicles
3. EZR (Ezrin) up-regulates Platelet_aggregation (phenotype) (indirect).
  Evidence (PMID 35267019; Homo sapiens, blood platelet): Rev-erbα interacted with OPHN-1, promoted RhoA activity and phosphorylation of ERM. etection of phosphorylated ezrin (Thr567)/radixin (Thr564)/moesin (Thr558)(p-ERM) in Rev-erbαfl/flCre− and Rev-erbαfl/flPF4Cre+ platelets using phospho-specific antibodies. Taken together, these results suggest that Rev-erbα potentiates platelet activation via an OPHN-1-mediated RhoA/ERM signalling pathway.
4. FGA (Fibrinogen alpha chain) up-regulates Platelet_aggregation (phenotype) (indirect).
  Evidence (PMID 16418530): In response to agonist stimulation, the αIIbβ3 integrin on platelets is converted to an active conformation that binds fibrinogen and mediates platelet aggregation.
5. FGB (Fibrinogen beta chain) up-regulates Platelet_aggregation (phenotype) (indirect).
  Evidence (PMID 16418530): In response to agonist stimulation, the αIIbβ3 integrin on platelets is converted to an active conformation that binds fibrinogen and mediates platelet aggregation.
6. FGG (Fibrinogen gamma chain) up-regulates Platelet_aggregation (phenotype) (indirect).
  Evidence (PMID 16418530): In response to agonist stimulation, the αIIbβ3 integrin on platelets is converted to an active conformation that binds fibrinogen and mediates platelet aggregation.
7. GPIb-IX-V complex (complex: GP1BA, GP1BB, GP9, GP5) up-regulates Platelet_aggregation (phenotype) (indirect).
  Evidence (PMID 32644488; Homo sapiens): Therefore, VWF cannot bind to the GpIb receptors on platelets via the A1 domain to induce platelet aggregation and further hemostasis.
8. MSN (Moesin) up-regulates Platelet_aggregation (phenotype) (indirect).
  Evidence (PMID 35267019; Homo sapiens, blood platelet): Rev-erbα interacted with OPHN-1, promoted RhoA activity and phosphorylation of ERM. etection of phosphorylated ezrin (Thr567)/radixin (Thr564)/moesin (Thr558)(p-ERM) in Rev-erbαfl/flCre− and Rev-erbαfl/flPF4Cre+ platelets using phospho-specific antibodies. Taken together, these results suggest that Rev-erbα potentiates platelet activation via an OPHN-1-mediated RhoA/ERM signalling pathway.
9. RDX (Radixin) up-regulates Platelet_aggregation (phenotype) (indirect).
  Evidence (PMID 35267019; Homo sapiens, blood platelet): Rev-erbα interacted with OPHN-1, promoted RhoA activity and phosphorylation of ERM. etection of phosphorylated ezrin (Thr567)/radixin (Thr564)/moesin (Thr558)(p-ERM) in Rev-erbαfl/flCre− and Rev-erbαfl/flPF4Cre+ platelets using phospho-specific antibodies. Taken together, these results suggest that Rev-erbα potentiates platelet activation via an OPHN-1-mediated RhoA/ERM signalling pathway.